SSR2: innate immunity interactions
Curated in InnateDB. Organism: Homo sapiens.

SEC61B interacts with SSR2 (physical association). anti tag coimmunoprecipitation, kidney cell line, PMID 18724357
TMEM173 interacts with SSR2 (physical association). two hybrid, PMID 18724357; anti tag coimmunoprecipitation, kidney cell line, PMID 18724357